Ortholog: quillaic acid 3-O-Xyl/L-Rha-1,3-(Gal-1,2)-GlcA-28-O-Xyl-1,4-L-Rha-1,2-Fuc beta-1,3-apiosyltransferase
KEGG ortholog K26491
Symbol: UGT73CY2
EC: 2.4.2.-

Reactions catalysed
- Quillaic acid 3-O-beta-D-xylosyl-1,3-(beta-D-galactosyl-1,2)-beta-D-glucuronide-28-O-beta-D-xylosyl-1,4-alpha-L-rhamnosyl-1,2-beta-D-fucoside + UDP-apiose <=> Quillaic acid 3-O-beta-D-xylosyl-1,3-(beta-D-galactosyl-1,2)-beta-D-glucuronide-28-O-beta-D-apiosyl-1,3-beta-D-xylosyl-1,4-alpha-L-rhamnosyl-1,2-beta-D-fucoside + UDP (R13162)
- Quillaic acid 3-O-alpha-L-rhamnosyl-1,3-(beta-D-galactosyl-1,2)-beta-D-glucuronide-28-O-beta-D-xylosyl-1,4-alpha-L-rhamnosyl-1,2-beta-D-fucoside + UDP-apiose <=> Quillaic acid 3-O-alpha-L-rhamnosyl-1,3-(beta-D-galactosyl-1,2)-beta-D-glucuronide-28-O-beta-D-apiosyl-1,3-beta-D-xylosyl-1,4-alpha-L-rhamnosyl-1,2-beta-D-fucoside + UDP (R13163)

Pathways
- Biosynthesis of various plant secondary metabolites (map00999)
- Metabolic pathways (map01100)
- Biosynthesis of secondary metabolites (map01110)

Modules
- QS-7 biosynthesis, 2,3-epoxysqualene => QS-7 (M00971)

Functional classification
- Glycosyltransferase reactions [br08203.html] > Other reactions

References
- Reed J et al. Elucidation of the pathway for biosynthesis of saponin adjuvants from the soapbark tree. Science 379:1252-1264 (2023) doi:10.1126/science.adf3727
